# Kallikrein complex
Organism: Homo sapiens
Complex Portal accession: CPX-6234
Also called: Kininogenin
Assembly: Heterodimer

A serine-type endopeptidase complex of the intrinsic blood coagulation pathway (contact activation pathway). Activates factor XII (P00748) to form active factor XIIa (CPX-6209) after its binding to a negatively charged surface. Cleaves Arg-|-Xaa and Lys-|-Xaa bonds, including Lys-|-Arg and Arg-|-Ser bonds in HMW kininogen-1 (P01042) by limited proteolysis to release bradykinin (P01042-PRO_0000006688). May also play a role in the renin-angiotensin system by converting prorenin (P00797) into renin (P00797-PRO_0000026082). The coagulation pathway is terminated when fibrinogen is cleaved to fibrin which in turn polymerizes to produce a clot. Its zymogen form, prekallikrein, is activated, in a reciprocal reaction, by limited proteolysis by factor XIIa to form active kallikrein.

Gene Ontology: serine-type endopeptidase complex (GO:1905370); zymogen activation (GO:0031638); extracellular space (GO:0005615); blood coagulation, intrinsic pathway (GO:0007597); serine-type endopeptidase activity (GO:0004252); proteolysis (GO:0006508)

Components:
- KLKB1 processed chain (Plasma kallikrein, UniProt P03952-PRO_0000028021), 1 copy
- KLKB1 processed chain (Plasma kallikrein, UniProt P03952-PRO_0000028022), 1 copy

Disease: Prekallikrein deficiency [MONDO:0044744]: a condition characterized by the congenital or acquired deficiency of prekallikrein. This deficiency is usually not associated with bleeding. The congenital deficiency is very rare. Acquired deficiency may occur in diffuse intravascular coagulation, infections, and sickle cell disease.
EC: 3.4.21.34
Reactome: R-HSA-158243, R-HSA-158140
Evidence: biological system reconstruction evidence based on inference from background scientific knowledge used in manual assertion (ECO:0005547)
References: PMID 16199530, PMID 874082, PMID 12524220